Pathway: Calvin cycle
Organism: Staphylococcus aureus (strain COL)

Class: Carbohydrate biosynthesis

Member: Transketolase, gene tkt (SACOL1377), UniProt Q5HG77, EC 2.2.1.1
  D-sedoheptulose 7-phosphate + D-glyceraldehyde 3-phosphate = aldehydo-D-ribose 5-phosphate + D-xylulose 5-phosphate [RHEA:10508]
  Cofactors: Mg(2+), Ca(2+), Mn(2+), Co(2+), thiamine diphosphate
  Evidence for the pathway: curator inference
